ModelSEED biochemistry: compounds

alpha-Tubulin (cpd11859): formula C13H15N3O5R2, charge 0, mass 0.0; synonyms C-terminal-tyrosinated alpha-Tubulin; KEGG C01392; reaction: ATP + L-Tyrosine + Detyrosinated alpha-tubulin <=> ADP + Phosphate + H+ + alpha-Tubulin (rxn06775)
5S-rRNA (cpd11860): KEGG C01396
Acyloin (cpd11861): formula C2H2O2R2, charge 0, mass 60.0; SMILES *C(=O)C(*)O; synonyms a secondary alpha-hydroxy ketone; KEGG C01398; MetaCyc Acyloins
Agarose (cpd11862): formula C12H18O9R2, charge 0, mass 308.0; KEGG C01399
Anilide (cpd11863): formula C7H6NOR, charge 0, mass 121.0; SMILES *C(=O)Nc1ccccc1; KEGG C01402; reaction: H2O + Anilide <=> Carboxylic acid + Aniline (rxn06058)
Azocoll (cpd11864): KEGG C01406
HOE-252 (cpd11865): KEGG C01426
Histone (cpd11866): formula C9H15N3O3R2, charge 0, mass 0.0; KEGG C01429; reaction: Acetyl-CoA + Histone <=> CoA + Acetylhistone (rxn06410)
Keratin (cpd11867): KEGG C01431
Met-Xaa (cpd11868): formula C7H12N2O3RS, charge -1, mass 205.0; KEGG C01437
Nigeran (cpd11869): 
Poly(G) (cpd11870): formula C30H35N15O19P2, charge -2, mass 971.0; KEGG C01445
Pro-Xaa (cpd11871): formula C7H10N2O3R, charge -1, mass 171.0; KEGG C01446
Xaa-Arg (cpd11873): formula C8H16N5O3R, charge 0, mass 231.0; KEGG C01461
Xaa-Lys (cpd11874): formula C8H15N3O3R, charge -1, mass 202.0; KEGG C01463
ADP-sugar (cpd11875): formula C10H12N5O10P2R, charge -2, mass 749.0; SMILES *OP(=O)([O-])OP(=O)([O-])OC[C@H]1O[C@@H](n2cnc3c(N)ncnc32)[C@H](O)[C@@H]1O; KEGG C01469; reaction: H2O + ADP-sugar <=> AMP + beta-L-Aldose 1-phosphate (rxn06414)
Factor H (cpd11877): synonyms Complement factor H; KEGG C01491
Factor X (cpd11878): KEGG C01492
Glucagon (cpd11880): formula C153H225N43O49S, charge 0, mass 3479.0; KEGG C01501
Pachyman (cpd11882): KEGG C01520
Pre-tRNA (cpd11883): KEGG C01522
Synapsin (cpd11885): KEGG C01532
Vimentin (cpd11886): KEGG C01538
Viologen (cpd11887): KEGG C01539
ADP-aldose (cpd11888): formula C16H23N5O15P2, charge -2, mass 587.0; KEGG C01547; reaction: ADP + beta-L-Aldose 1-phosphate <=> Phosphate + ADP-aldose (rxn06322)
Azocasein (cpd11889): KEGG C01556
Butirosin (cpd11890): KEGG C01559
C-Protein (cpd11891): formula C3H4N2O2R2, charge 0, mass 102.0; KEGG C01560
D-Agatose (cpd11892): KEGG C01568
Dynorphin (cpd11894): synonyms Dynorphin A; KEGG C01574
Factor Xa (cpd11895): KEGG C01577
Flavonoid (cpd11896): formula C15H12O2, charge 0, mass 224.0; KEGG C01579; reaction: NADPH + O2 + Flavonoid <=> H2O + NADP + H+ + 3'-Hydroxyflavonoid (rxn06426)
Human IgA (cpd11897): synonyms Human Igg; KEGG C01587
Paramylon (cpd11899): formula C18H30O16R2, charge 0, mass 0.0; SMILES *O[C@@H]1O[C@H](CO)[C@@H](O)[C@H](O[C@@H]2O[C@H](CO)[C@@H](O)[C@H](O[C@@H]3O[C@H](CO)[C@@H](O)[C@H](O*)[C@H]3O)[C@H]2O)[C@H]1O; KEGG C01603; MetaCyc Paramylon
Protamine (cpd11900): KEGG C01609; MetaCyc PROTAMINE; reaction: ATP + Protamine <=> ADP + O-Phosphoprotamine (rxn06428)
Sulfinate (cpd11903): formula O2RS, charge -1, mass 66.0; SMILES *S(=O)[O-]; synonyms Sulfinic acid; a sulfinate; a sulfinic acid; an S-alkylsulfinate; an alkyl sulfinate; KEGG C01615; MetaCyc Alkyl-Sulfinates
1,6-Mannan (cpd11925): formula C6H10O5R2, charge 0, mass 164.0; KEGG C01654
Acid amide (cpd11927): formula CHNOR2, charge 0, mass 45.0; SMILES *NC(*)=O; synonyms a fatty amide; KEGG C01658; MetaCyc Fatty-amides
Alkylamide (cpd11928): formula CH2NOR, charge 0, mass 45.0; SMILES *C(N)=O; KEGG C01663
Alkylamine (cpd11929): formula H3NR, charge 1, mass 17.0; SMILES *[NH3+]; KEGG C01664; reaction: Alkylamine + Protein glutamine <=> NH3 + Protein N5-alkylglutamine (rxn06546)
Cytochrome (cpd11931): KEGG C01679
Tylosin B (cpd11933): formula C39H66NO14, charge 1, mass 0.0; SMILES CC[C@H]1OC(=O)C[C@@H](O)[C@H](C)[C@@H](O[C@@H]2O[C@H](C)[C@@H](O)[C@H]([NH+](C)C)[C@H]2O)[C@@H](CC=O)C[C@@H](C)C(=O)/C=C/C(C)=C/[C@@H]1CO[C@@H]1O[C@H](C)[C@@H](O)[C@@H](OC)[C@H]1OC; InChIKey QRPHLEPFYLNRDA-NLGRAQRVSA-O; synonyms Desmycosin; desmycosin; KEGG C01687; MetaCyc CPD-15955; reaction: S-Adenosyl-L-methionine + lactenocin <=> S-Adenosyl-homocysteine + H+ + Tylosin B (rxn46688)
Detergents (cpd11934): KEGG C01689
Galactogen (cpd11936): formula C18H32O16, charge 0, mass 504.0; KEGG C01698; reaction: UDP-galactose + Galactogen <=> UDP + H+ + 1,6-beta-D-Galactosylgalactogen (rxn06452)
Glycogenin (cpd11937): formula C10H10N2O3R2, charge 0, mass 208.0; SMILES *NC(=O)[C@H](Cc1ccc(O)cc1)NC(*)=O; KEGG C01702; reaction: UDP-glucose + Glycogenin <=> UDP + H+ + alpha-D-Glucosylglycogenin (rxn06453)
Haloalkene (cpd11938): formula C2H2R2, charge 0, mass 28.0; SMILES */C=C/*; KEGG C01706
Hemiacetal (cpd11939): formula CH2O2R2, charge 0, mass 48.0; SMILES *OC(*)O; KEGG C01707
Kallikrein (cpd11941): synonyms Kininogenase; Kininogenin; KEGG C01715
Lactenocin (cpd11942): synonyms Demycarosylmacrocin; KEGG C01723
Mercaptide (cpd11943): formula HgR2S2, charge 1, mass 267.0
Troponin I (cpd11946): KEGG C01758
Actinomycin (cpd11950): formula C16H12N4O4R2, charge 0, mass 0.0; SMILES *NC(=O)c1c2nc3c(C(=O)N*)ccc(C)c3oc-2c(C)c(=O)c1N; synonyms an actinomycin; KEGG C01775; MetaCyc ACTINOMYCIN; reaction: H2O + Actinomycin <=> Actinomycinic monolactone (rxn06462)
Capreomycin (cpd11951): formula C19H32N12O6R2, charge 2, mass 524.0; SMILES *C[C@H]1NC(=O)[C@@H]([NH3+])CNC(=O)[C@H]([C@H]2CC=NC(N)N2)NC(=O)C(C=NC(N)=O)NC(=O)[C@@H](C[NH2+]*)NC1=O; synonyms capastat; capostatin; caprolin; capromycin; KEGG C01790; MetaCyc CAPREOMYCIN
Deazaflavin (cpd11952): formula C11H7N3O2, charge 0, mass 0.0; SMILES O=c1[nH]c(=O)c2cc3ccccc3nc2[nH]1; InChIKey KWHWFTSHDPJOTG-UHFFFAOYSA-N; synonyms 5-Deazaflavin; 5-deazaflavin; KEGG C01800; MetaCyc CPD0-2565
Ganglioside (cpd11954): 
Glucomannan (cpd11955): formula C24H42O21, charge 0, mass 666.0; synonyms Glucomannoglycan; KEGG C01810, G11598; reaction: GDP-mannose + Glucomannan <=> GDP + H+ + Glucomannan longer by one mannose unit (rxn11575)
Haloalcohol (cpd11956): formula CH2OR2, charge 0, mass 32.0; SMILES *C(*)O; KEGG C01813
Heavy metal (cpd11957): KEGG C01815
Isolichenin (cpd11958): synonyms isolichenan; KEGG C01820; MetaCyc Isolichenin
Neurotensin (cpd11960): formula C78H122N21O20, charge 1, mass 0.0; SMILES CC[C@H](C)[C@H](NC(=O)[C@H](Cc1ccc(O)cc1)NC(=O)[C@@H]1CCCN1C(=O)[C@H](CCCNC(N)=[NH2+])NC(=O)[C@H](CCCNC(N)=[NH2+])NC(=O)[C@@H]1CCCN1C(=O)[C@H](CCCC[NH3+])NC(=O)[C@H](CC(N)=O)NC(=O)[C@H](CCC(=O)[O-])NC(=O)[C@H](Cc1ccc(O)cc1)NC(=O)[C@H](CC(C)C)NC(=O)[C@@H]1CCC(=O)N1)C(=O)N[C@@H](CC(C)C)C(=O)[O-]; InChIKey PCJGZPGTCUMMOT-ISULXFBGSA-O; synonyms 5-oxo-L-prolyl-L-leucyl-L-tyrosyl-5-oxidanidyl-5-oxidanylidene-L-norvalyl-L-asparaginyl-6-azaniumyl-L-norleucyl-L-prolyl-N(5)-[amino(iminio)methyl]-L-ornithyl-N(5)-[amino(iminio)methyl]-L-ornithyl-L-prolyl-L-tyrosyl-N-[(1S)-1-carboxylato-3-methylbutyl]-L-isoleucinamide; L-Pyr-L-Leu-L-Tyr-L-Glu-L-Asn-L-Lys-L-Pro-L-Arg-L-Arg-L-Pro-L-Tyr-L-Ile-L-Leu(1+); L-pyroglutamyl-L-leucyl-L-tyrosyl-L-alpha-glutamyl-L-asparagyl-L-lysyl-L-prolyl-L-arginyl-L-arginyl-L-prolyl-L-tyrosyl-L-isoleucyl-L-leucine(1+); Pyr-Leu-Tyr-Glu-Asn-Lys-Pro-Arg-Arg-Pro-Tyr-Ile-Leu(1+); KEGG C01836; ChEBI 147362; reaction: H2O + Neurotensin <=> L-Leucine + neurotensin-(1-12) (rxn55483)
Polyproline (cpd11961): formula C15H23N3O4, charge 0, mass 308.0; KEGG C01843
beta-Lactam (cpd11962): KEGG C01866; reaction: H2O + beta-Lactam <=> Substituted beta-amino acid (rxn06469)
tau-Protein (cpd11963): KEGG C01867; reaction: ATP + tau-Protein <=> ADP + O-Phospho-tau-protein (rxn06470)
2,5-Arabinan (cpd11965): KEGG C01873
Alkylnitrile (cpd11969): formula CNR, charge 0, mass 27.0; SMILES *C#N; KEGG C01887
Arabinoxylan (cpd11970): formula C10H16O8R2, charge 0, mass 150.0; KEGG C01889, G03769, G07654
Aryl alcohol (cpd11971): formula C6HOR5, charge 0, mass 94.0; reaction: H2O + Aryl dialkyl phosphate <=> H+ + Aryl alcohol + Dialkyl phosphate (rxn06543)
Cellodextrin (cpd11972): formula C6H10O5R2, charge 0, mass 0.0; KEGG C01898
Dinucleotide (cpd11973): formula C10H16O13P2R2, charge -2, mass 408.0; SMILES *[C@@H]1O[C@H](COP(=O)([O-])OP(=O)([O-])OC[C@H]2O[C@@H](*)[C@H](O)[C@@H]2O)[C@@H](O)[C@H]1O; synonyms a dinucleotide electron carrier; KEGG C01910; MetaCyc Dinucleotide, Dinucleotide-Electron-Carriers; reaction: H2O + Dinucleotide <=> 2 H+ + 2 Mononucleotide (rxn05763)
Neutral salt (cpd11977): KEGG C01939
Polyarginine (cpd11978): formula C18H41N12O4, charge 3, mass 488.0; KEGG C01952
Tetrapeptide (cpd11980): formula C8H10N4O5R4, charge 0, mass 245.0; SMILES *C([NH3+])C(=O)NC(*)C(=O)NC(*)C(=O)NC(*)C(=O)[O-]; KEGG C01960
m7G(5')pppAn (cpd11982): KEGG C01973
m7G(5')pppGn (cpd11983): KEGG C01974
Phosphoamide (cpd11984): formula HNO3PR2, charge -1, mass 96.0
tRNA queuine (cpd11986): formula C27H37N5O22P3R2, charge -3, mass 878.0; KEGG C01978; reaction: Base Q + tRNA guanine <=> Guanine + tRNA queuine (rxn06485)
11-Oxosteroid (cpd11987): formula C19H30O2, charge 0, mass 290.0; KEGG C01985; reaction: NADP + 11beta-Hydroxysteroid <=> NADPH + H+ + 11-Oxosteroid (rxn06341)
4-Hydroxyacid (cpd11988): formula C4H7O3, charge -1, mass 103.0; reaction: H2O + 1,4-Lactone <=> H+ + 4-Hydroxyacid (rxn06461)
AMP-ubiquitin (cpd11989): KEGG C01994
Alkyl sulfate (cpd11991): formula O4RS, charge -1, mass 97.0; SMILES *OS(=O)(=O)[O-]; synonyms alkyl sulfate anion; an alkyl sulfate; KEGG C02000; ChEBI 83414; reaction: 3-phosphoadenylylsulfate + Alcohol <=> Adenosine 3-5-bisphosphate + H+ + Alkyl sulfate (rxn05877)
Anaphylatoxin (cpd11992): 
Artiopeptin I (cpd11994): KEGG C02005
C3 convertase (cpd11995): KEGG C02011
Catecholamine (cpd11996): formula C8H10NO2R2, charge 1, mass 153.0; SMILES *[NH2+]CC(*)c1ccc(O)c(O)c1; synonyms a catecholamine; KEGG C02012; MetaCyc Catechloamines
ACTH (cpd11997): synonyms Adrenocorticotropic hormone; Corticotropin; KEGG C02017
D-Galactoside (cpd11998): formula C6H11O6R, charge 0, mass 180.0; SMILES *O[C@@H]1O[C@H](CO)[C@H](O)[C@H](O)[C@H]1O; KEGG C02023
Deoxylimonate (cpd11999): formula C26H31O8, charge -1, mass 471.0; SMILES CC1=C2CC(=O)O[C@@H](c3ccoc3)[C@]2(C)CC[C@@H]1[C@@]12COC(=O)C[C@@H]1OC(C)(C)[C@@H]2CC(=O)[O-]; InChIKey NLNLACOJSWLNHE-DYNITIQCSA-M; synonyms Deoxylimonic acid; deoxylimonic acid; deoxylimonoate; deoxylimonoate anion; deoxylimonoate(1-); {(3R,3aR,7aS)-3a-[(1R,6S,8aR)-1-furan-3-yl-5,8a-dimethyl-3-oxo-3,4,6,7,8,8a-hexahydro-1H-isochromen-6-yl]-2,2-dimethyl-6-oxohexahydro-4H-furo[3,2-c]pyran-3-yl}acetate; KEGG C02027; MetaCyc DEOXYLIMONATE; ChEBI 58024; reaction: H2O + Deoxylimonate <=> H+ + Deoxylimononic acid D-ring-lactone (rxn06488)
Dicarboxylate (cpd12000): formula C3H2O4, charge -2, mass 102.0; synonyms Dicarboxylic acid; KEGG C02028; reaction: H2O + Monoamide of a dicarboxylic acid <=> NH3 + Dicarboxylate (rxn06489)
Glycylpeptide (cpd12002): formula C4H7N2O3R, charge 0, mass 132.0; SMILES *C(NC(=O)C[NH3+])C(=O)[O-]; synonyms glycyl-peptide; KEGG C02038; MetaCyc GLYCYL-PEPTIDE; BiGG glp; reaction: Myristoyl-CoA + Glycylpeptide <=> CoA + H+ + N-Tetradecanoylglycylpeptide (rxn06549)
Limit dextrin (cpd12004): synonyms alpha- and beta-Limit dextrin; KEGG C02049
Man5(GlcNAc)3 (cpd12006): KEGG C02053
Man9(GlcNAc)2 (cpd12007): KEGG C02054
Peptidyl-tRNA (cpd12009): formula C19H28N2O18P2R5, charge -1, mass 638.0; KEGG C02056; reaction: Peptidyl-tRNA + Aminoacyl-tRNA <=> H+ + tRNA + Peptidyl-aminoacyl-tRNA (rxn06764)
Phosphoramide (cpd12010): formula H2NO3PR, charge -1, mass 96.0; SMILES *NP(=O)([O-])O; KEGG C02058; reaction: ATP + NH3 <=> ADP + 2 H+ + Phosphoramide (rxn05777)
Prokallikrein (cpd12012): KEGG C02062
Protein alanine (cpd12013): formula C4H6N2O2R2, charge 0, mass 116.0; SMILES *NC(=O)[C@H](C)NC(*)=O; KEGG C02065
Pseudonigeran (cpd12014): KEGG C02068; MetaCyc Pseudonigeran
RNA (poly(C)) (cpd12016): formula C27H35N9O19P2, charge -2, mass 851.0; KEGG C02072
RNA(circular) (cpd12017): formula C15H21O18P3R3, charge -3, mass 588.0; KEGG C02073; reaction: ATP + RNA <=> PPi + AMP + RNA(circular) (rxn05841)